Ortholog: 2-keto-4-pentenoate hydratase
KEGG ortholog K02554
Symbol: mhpD
EC: 4.2.1.80

Reactions catalysed
2-Hydroxy-2,4-pentadienoate + H2O <=> 4-Hydroxy-2-oxopentanoate (R02601)
4-Carboxy-4-hydroxy-2-oxoadipate <=> 4-Carboxy-2-oxo-3-hexenedioate + H2O (R04781)

Pathways
Phenylalanine metabolism (map00360)
Benzoate degradation (map00362)
Dioxin degradation (map00621)
Xylene degradation (map00622)
Metabolic pathways (map01100)
Microbial metabolism in diverse environments (map01120)
Degradation of aromatic compounds (map01220)

Modules
Trans-cinnamate degradation, trans-cinnamate => acetyl-CoA (M00545)
Catechol meta-cleavage, catechol => acetyl-CoA / 4-methylcatechol => propanoyl-CoA (M00569)

Functional classification
Enzymes > 4. Lyases > 4.2  Carbon-oxygen lyases > 4.2.1  Hydro-lyases > 4.2.1.80  2-oxopent-4-enoate hydratase
Dioxygenases [br01602.html] > Dioxygenases in aromatic ring cleavage

Genes in model organisms
Escherichia coli K-12 MG1655: mhpD
Mycobacterium tuberculosis H37Rv: hsaE

Cross-references
COG: COG3971
GO: 0008684

References
Diaz E et al. Biodegradation of aromatic compounds by Escherichia coli. Microbiol Mol Biol Rev 65:523-69, table of contents (2001) doi:10.1128/MMBR.65.4.523-569.2001
Ferrandez A et al. Genetic characterization and expression in heterologous hosts of the 3-(3-hydroxyphenyl)propionate catabolic pathway of Escherichia coli K-12. J Bacteriol 179:2573-81 (1997) PMID:9098055
